Phosphatidylserine decarboxylase proenzyme 1, mitochondrial (PSD1, YNL169C, UniProt P39006); also called Phosphatidylserine decarboxylase 1 beta chain, Phosphatidylserine decarboxylase 1 alpha chain

Organism: Saccharomyces cerevisiae S288C
EC: 4.1.1.65
Location: Mitochondrion inner membrane
General function: Involved in phosphatidylserine decarboxylase activity
Specific function: May be involved in the regulation of phospholipid biosynthesis and interorganelle trafficking of phosphatidylserine

Reactions:
PC(14:0/16:0) => PE(14:0/16:1(9Z)) + Carbon dioxide

Pathways:
Glycerophospholipid metabolism (PW002493); Glycerophospholipid metabolism (ec00564)

Metabolites:
Carbon dioxide

Gene Ontology:
Function: phosphatidylserine decarboxylase activity; catalytic activity; lyase activity; carbon-carbon lyase activity; carboxy-lyase activity
Process: metabolic process; organophosphate metabolic process; phospholipid metabolic process; phospholipid biosynthetic process

References:
PMID 8227017, PMID 8407984, PMID 9169873, PMID 8686380, PMID 14562095, PMID 14562106, PMID 14576278